A drug

Properties:
- Formula: C81H128Gd4N24O32
- Exact mass: 2580.6091
- Mol weight: 2579.0246

Efficacy:
- Diagnostic aid (contrast medium)

Name of this drug: Gadoquatrane (USAN/INN)
KEGG drug D12905

Comment:
- Diagnostic agent and MRI contrast agent
- Chemical structure group: DG03310

Cross-references:
- CAS: 2048221-65-2
